Type I Interferon Responses to Influence Tumor-Immune Cross Talk in PDAC
Modulation of Type I Interferon Responses to Influence Tumor-Immune Cross Talk in PDAC. Carlotta Cattolico, et al. Front Cell Dev Biol. 2022;10:816517. PMC8902310, F3

Canonical nucleic acid-sensing pathways and potential defects in PDAC. (A) Canonical nucleic acid-sensing pathways detect dsDNA or dsRNA fragments (DAMPs) generated as a result of stress, or following drug treatment, which accumulate in the cytoplasm. dsDNA fragments activate the cGAS-STING pathway. dsRNA fragments activate the MAVS/RIG-I/MDA5 or other sensing pathways, for example, TRAF3/TRIF. These complexes drive TBK1, resulting in endogenous type I interferon production and interferon-stimulated gene expression. Nucleic acids along with signaling molecules such as cGAMP can be secreted by tumor cells and activate nucleic acid-sensing or innate damage-sensing pathways in normal immune or stromal cells. Secreted IFN-I can activate IFN signaling in other tumor cells. Antigen presentation is upregulated with increased MHC-I expression. (B) In PDAC, these pathways are disrupted. The cGAS-STING pathway can be lost by deletion or downregulation. RNA sensing can be inhibited through the upregulation of STAU and ADAR1. cGAMP can be degraded by the upregulation of ENPP1. IFNAR receptor can be downregulated. Antigen presentation can be inhibited by the downregulation of MHC1 expression. Pathways that are lost or downregulated in PDAC are shown in gray. NA= nucleic acid; dsDNA= double-stranded DNA; cGAMP = cyclic guanosine monophosphate; IFN = interferon; ISGs = interferon stimulated genes; IFNAR: interferon α/β receptor; MHC-I = major histocompatibility complex class I (Created using BioRender®).

Automatic matches of the figure's words to Homo sapiens gene names (unchecked): TBK1, TRAF3, TLR3, IRF3, CGAS, MAVS, STAU1, ENPP1
Automatic matches of the figure's words to Mus musculus gene names (unchecked): Tbk1, Rf, Traf3, Tlr3, Irf3, Cgas, Mavs, Stau1, Enpp1
